# Dazomet
KEGG compound C18457

[Properties]
- Formula: C5H10N2S2
- Exact mass: 162.0285
- Mol weight: 162.28

[Classification]
- Pesticides > Pesticides > Fungicides > Dithiocarbamate fungicides

[Cross-references]
- CAS: 533-74-4
- PubChem: 124489131
- ChEBI: 75212
